Lysine - Streptococcaceae
Streptococcaceae, RegPrecise 3

Biological process: Lysine biosynthesis
Effector: Lysine
Regulator family: RF00168
Regulator type: RNA regulatory element
Genomes: Lactococcus lactis subsp. cremoris SK11 (2 genes); Lactococcus lactis subsp. lactis Il1403 (2 genes)

Regulated gene orthologs, most conserved first:
- dapA (Dihydrodipicolinate synthase (EC 4.2.1.52)): 2 of 2 genomes (LACR_1729, L0093)
- lysP (Lysine-specific permease): 2 of 2 genomes (LACR_2505, L59950)
